Potential mechanisms proposed for the AS-IV action in experimental models of neurological disorders
Astragaloside IV Supplementation Promotes A Neuroprotective Effect in Experimental Models of Neurological Disorders: A Systematic Review. Ianara M. Costa, et al. Curr Neuropharmacol. 2019 Jul;17(7):648-665. PMC6712289, F3

Potential mechanisms proposed for the AS-IV action in experimental models of neurological disorders. In step A, the protective effect of AS-IV (10 and 20 mg/kg) observed in an experimental I/R model as outlined prevented the accumulation of CD11b/CD18 positive neutrophils and reduced the expression of the intracellular adhesion molecule-1 (ICAM-1), which was partially achieved by the strong attenuation of TNF-α and IL-1β anti-inflammatory mechanism production by the suppression of these molecules related to neutrophil adhesion. Another proposed action mechanism reduced BBB permeability and decreased lymphocyte infiltration due to anti-inflammatory action, resulting in in decreased neuroinflammation. In step B, the AS-IV acted on the ischemic region, decreasing the metabolism of glucose and resulting in the reduction of clot area, attenuating the volume of cerebral infarction. The anti-edema action of AS-IV was also correlated with AQP4 regulation, which mediates the flow of water in the CNS with a consequent decrease of the cerebral edema and reduction of microglial activation, followed by reduced BBB interruption and MMP9 (Matrix metaloproteinase) related to vasogenic edema, which was inhibited by AS-IV which also decreased lymphocyte infiltration. In step C, the effect of the AS-IV was observed in a culture of dopaminergic neurons when 100 μM was administered. This model of 6-OHDA showed cell death in the SNpc (substantia nigra pars compacta), while the group treated with AS-IV notably increased cell survival, attenuating the loss of dopaminergic neurons since it presented intact germination; and in step D, the AS-IV prevented mitochondrial dysfunction by increasing the enzyme action of the SOD and GSH antioxidant defense system to convert hydrogen peroxide into H2O and O2, thereby preventing lipid peroxidation and mitochondrial damage. The AS-IV inhibited the apoptotic pathway between both action mechanisms proposed for neurodegenerative diseases. These action mechanisms were briefly summarized and evaluated in the reviewed studies, reporting that AS-IV reduced the activation of the BAX channel (which accelerates programmed cell death) and increased Bcl-2 that represses apoptosis. Furthermore, AS-IV prevented the activation of the procaspases that activate the effector caspase 3, thus preventing oxidative stress, apoptosis and a decrease malondialdehyde (MDA) which catalyzes the formation of numerous ROS. AS-IV also increased mitochondrial potential and ATP generation, inhibiting the membrane pore opening and consequently reverting the mitochondrial oxidation. In step E, AS-IV action in the experimental model induced by Aβ-amyloid illustrated, since it inhibits Aβ-amyloid formation by the APP, thus inhibiting the BACE-1 which cleaves this protein by generating the toxic amyloid, and it also inhibited presenilin-1 expression. In step F the TH enzyme of dopamine, NO and NOS synthesis increased, which elevated dopamine release in the striatum. (The color version of the figure is available in the electronic copy of the article).
